Drug: Methazolamide (JAN/USP/INN)
KEGG drug D00655
Also called: Neptazane (TN)

## Properties
Formula: C5H8N4O3S2
Exact mass: 236.0038
Mol weight: 236.28

## Efficacy
Antiglaucoma, Carbonic anhydrase inhibitor

## Diseases
Open-angle glaucoma

## Pathways of the targets
Proximal tubule bicarbonate reclamation (hsa04964)

## Class
Cardiovascular agent
DG01534  Carbonic anhydrase inhibitor
Ophthalmic agent
DG03201  Intraocular pressure lowering agent

## Classification
Anatomical Therapeutic Chemical (ATC) classification > S SENSORY ORGANS > S01 OPHTHALMOLOGICALS > S01E ANTIGLAUCOMA PREPARATIONS AND MIOTICS > S01EC Carbonic anhydrase inhibitors > S01EC05 Methazolamide
USP drug classification > Ophthalmic Agents > Intraocular Pressure Lowering Agents > Carbonic Anhydrase Inhibitors, Ophthalmic > Methazolamide
Drug groups > Cardiovascular agent > DG01534  Carbonic anhydrase inhibitor
Drug groups > Ophthalmic agent > DG03201  Intraocular pressure lowering agent
Drug classes > Ophthalmic agent > DG03201  Intraocular pressure lowering agent
Target-based classification of drugs > Enzymes > Lyases (EC4) > Aldehyde-lyases > CA

## Comment
Same as: C07764
ATC code: S01EC05
Product: D00655<US>

## Cross-references
CAS: 554-57-4
PubChem: 7847721
LigandBox: D00655
NIKKAJI: J2.070B
